enviPath rule 2,6-Dihydroxypyridine derivative > 2,3,6-Trihydroxypyridine derivative: [#8:8]([H])-[c:7]1[c:1]([H])[c:3][c:4](-[!#8:10])[c:5](-[#8:9]([H]))[n:6]1>>[#8]([H])-[c:1]1[c:3][c:4](-[!#8:10])[c:5](-[#8:9]([H]))[n:6][c:7]1-[#8:8]([H])

[#8:8]([H])-[c:7]1[c:1]([H])[c:3][c:4](-[!#8:10])[c:5](-[#8:9]([H]))[n:6]1
[#8]([H])-[c:1]1[c:3][c:4](-[!#8:10])[c:5](-[#8:9]([H]))[n:6][c:7]1-[#8:8]([H])